TLD1 (SGD:S000002683)
Organism: Saccharomyces cerevisiae S288C
Type: Gene Ontology causal activity model

Annotated activities:
- TLD1 has no recorded molecular function [no data found: GO_REF:0000015]
Other statements:
- TLD1 (located in lipid droplet) [high throughput direct assay: PMID 14562095]